A drug group

The drug group described above: Carbocromen
KEGG drug group DG00234

[Members]
* D07619  Carbocromen (INN)
* D01812  Chromonar hydrochloride (USAN); Carbocromen hydrochloride (JAN)

[Comment]
* ATC code: C01DX05
